Caption: Proposed biosynthetic pathway of 70, 71, 138, 179, and 180 [].
Paper: Naturally Occurring Isocoumarins Derivatives from Endophytic Fungi: Sources, Isolation, Structural Characterization, Biosynthesis, and Biological Activities. Ahmad Omar Noor, et al. Molecules. 2020 Jan;25(2):395. PMC7024277, F34
Pathway figure: Proposed biosynthetic pathway of 70, 71, 138, 179, and 180
